Curated chemical-gene interactions, Comparative Toxicogenomics Database
Organism: Rattus norvegicus

The compound results in decreased expression of protein:
- A2m, Ace, Adgrb3, Adgrf5, Adipoq, Angptl3, Apeh, Apoc1, Apoc2, Blvrb, Bpgm, Ca1, Ca2, Cat, Cd248, Cgref1, Clec11a, Col1a1, Col3a1, Cpq, Csf1r, Cst3, Emilin1, Extl3, Fcgbp, Gpx1, Gpx3, Hba-a1, Hba-a2, Hba-a3, Hbb-b1, Hbb-bs, Hbe1, Hyal1, Igf1, Igfbp3, Igfbp4, Igfbp5, IGHM, Jade2, Lgals5, Loxl1, Mbl1, Mbl2, Mdn1, Med12l, Myo1a, Nav2, Nid1, Pdpk1, Polh, Postn, Ppbp, Ppic, Prdx2, Prx, Ran, Rarres2, Rbmx, Serpina6, Smchd1, Sod1, Sp140, Sparc, Spp2, Thbs1, Top3a, Trim72, Txn1, Ubc, Vcan, Vps13a, Vps53 (PMID 33831383)

The compound results in increased expression of protein:
- Actb, Actg1, Aldob, Alox12, Anxa1, Anxa2, Arpc1b, Bin2, Cald1, Calr, Cfl1, Coro1a, Cotl1, Cp, Ctsl, F13b, Fabp5, Fermt3, Fga, Fgb, Fgg, H3c15, Hist1h2bo, Itgb3, Jup, Kng2, Krt14, Krt16, Krt5, Krt75, Lamp2, Mmp19, Msn, Orm1, Pdia6, Pfn1, Pkp1, Plcb2, Plek, Ppib, Rab11b, Sell, Serpina7, Serpinb6a, Tagln2, Tgm1, Tln1, Tmsb4x, Tpm3, Tpm4, Tuba1b, Vcl, Wdr1, Ywhaz (PMID 33831383)

Compound: zingiberis rhizome carbonisata (MeSH C000717949)
